Dopamine
Equus caballus, Comparative Toxicogenomics Database, MeSH D004298

Effects on cell and tissue processes:
- Carnosine inhibits the reaction [Dopamine results in decreased glutathione transferase activity], in Liver (PMID 34314733)
- Cysteine inhibits the reaction [Dopamine results in decreased glutathione transferase activity], in Liver (PMID 34314733)
- Dopamine results in decreased glutathione transferase activity, in Liver (PMID 34314733)
- Glutathione inhibits the reaction [Dopamine results in decreased glutathione transferase activity], in Liver (PMID 34314733)
